Schematic model for IL-6-stimulated Cyr61 expression and its role in FLS migration and invasion
Cyr61 synthesis is induced by interleukin-6 and promotes migration and invasion of fibroblast-like synoviocytes in rheumatoid arthritis. Changmin Choi, et al. Arthritis Res Ther. 2020;22:275. PMC7685583, F6

A schematic model for IL-6-stimulated Cyr61 expression and its role in FLS migration and invasion. IL-6 and soluble IL-6 receptor complex stimulate Cyr61 expression via the ERK/ EGR3 signalling pathway. Secreted Cyr61 protein activates FLSs in an autocrine or paracrine manner and the resulting increase in extracellular Cyr61 protein enhances FLS migration and invasion. IL-6, interleukin-6; FLS, fibroblast-like synoviocyte; ERK, extracellular signal-regulated kinase; EGR3, early growth response 3
